Bioinformatic analysis of differentially expressed proteins (DEPs) identified in this study
Quantitative Proteomics Analysis of Sporadic Medullary Thyroid Cancer Reveals FN1 as a Potential Novel Candidate Prognostic Biomarker. Shaohua Zhan, et al. Oncologist. 2018 Dec;23(12):1415-1425. PMC6292558, F2

Bioinformatic analysis of differentially expressed proteins (DEPs) identified in this study. (A): Protein‐protein interaction network constructed with selected disease‐enriched proteins in sporadic medullary thyroid cancer (MTC) tumorous tissues compared with paired normal thyroid tissues using Cytoscape software. No connecting DEPs were excluded. The gray node, RET, represents a protein not identified in the present study. Blue dotted ovals represent known biomarkers of MTC. Dark green dotted ovals represent RET‐associated DEPs. (B–E): Visualization of Wikipathways enrichment analyses of DEPs. Gray nodes represent proteins not identified in the present study. (B): Visualization of the focal adhesion pathway. (C): Visualization of matrix metalloproteinase pathways. (D): Visualization of the mitogen‐activated protein kinase signaling pathway. (E): Visualization of the synaptic vesicle pathway. All DEPs are represented by colored nodes labeled with the gene name. Upregulated and downregulated DEPs are shown in red and green, respectively, whereas the fold‐changes of DEPs are reflected by color intensity. Five shared DEPs and clinical biomarkers (CALCA and CEACAM5) subsequently investigated by Western blot or immunohistochemistry (see Fig. ) are highlighted with red circles.

Possible Homo sapiens genes, matched automatically to the figure's text: THY1, RAB27A, THBS1, ENO2, TMSB4X, EEF1A2, GRP, PTPRN2, TIMP3, PCSK2, IYD, LPL, SLC2A1, THBS2, MAP2, TSHR, HSPB1, POTEF, GDAP1, SPARC, TG, AKR1B10, SNCA, PLIN1, TIMP1, NAMPT, CALCA, EZR, CD36, SCG5, GFPT1, RET, PENK, FAP, PPL, SYNM, CPE, IGFBP7, LOXL2, CHGA, KRT19, MMP9, FABP4, VCAN, FN1, TNC, DCLK1, SCG2, CISD2, POSTN, VTN, TUBB3, RAP1B, MMP1, MMP2, MMP3, CHAD, LAMC2, MMP10, MMP8, COL11A1, COMP, RELN, LAMC3, MMP13, MMP11, COL11A2, SPP1, COL2A1, COL3A1, LAMA1, TNXB, COL4A1, THBS3, MMP20, LAMA3, THBS4, MMP7, COL4A2, MMP14, COL4A4, MMP26, MMP15, TNR, MMP16, LAMB1, MMP17, LAMB2, VWF, MMP24, TIMP2, LAMB3, MMP12, TIMP4, SYN1, EGFR, SYN2, HSPB2, VAMP2, UNC13A, MAPK1, NRAS, BRAF, CPLX2, KRAS, RAF1, RIMS1, MRAS, MOS, ST2, STX3, HPGD, VGF, CD34, DDC, CHGB, RAB3A, TNN, PRKACA, STX18, ST3
